MNXR133191: reaction in the MetaNetX namespace

Reaction: 2 dimethylallyl diphosphate (MNXM132) = (R)-lavandulyl diphosphate (MNXM5198) + chrysanthemyl diphosphate (MNXM735086)
Not balanced or not checked.
Compounds:
- dimethylallyl diphosphate (MNXM132; chebi:57623), C5H9O7P2, charge -3, SMILES CC(C)=CCOP(=O)([O-])OP(=O)([O-])[O-]
- (R)-lavandulyl diphosphate (MNXM5198; chebi:143949), C10H17O7P2, charge -3, SMILES C=C(C)[C@@H](CC=C(C)C)COP(=O)([O-])OP(=O)([O-])[O-]
- chrysanthemyl diphosphate (MNXM735086; chebi:50272), C10H20O7P2, charge 0, SMILES CC(C)=CC1C(COP(=O)(O)OP(=O)(O)O)C1(C)C
EC numbers: 2.5.1

The same reaction in each source database:
- SABIO-RK 7102: 2 Dimethylallyl diphosphate = Chrysanthemyl diphosphate + Lavandulyl diphosphate
